Pathway figure: Hippo signaling pathway in ROS production
Paper: The Hippo Signaling Pathway, Reactive Oxygen Species Production, and Oxidative Stress: A Two-Way Traffic Regulation. Bella Amanda, et al. Cells. 2024 Nov;13(22). PMC11592687, F2
Candidate Homo sapiens genes, from OCR of the figure and alias matching: MST1, LATS2, LATS1, FOXO1

Caption: Hippo signaling pathway in ROS production. Stress stimuli activate MST1/2 and phosphorylate LATS1/2. LATS1/2 will then phosphorylate YAP and TAZ, leading to increased mitochondrial respiration, elevated ROS, oxidative stress, and eventually cell death
